Caption: NB enhances the cellular uptake of SeC, which subsequently augmented intracellular ROS generation and DSBs. DNA damage activates p53 pathway, which causes mitochondrial dysfunction by regulating the expression levels of Bcl-2 family members. Mitochondrial dysfunction results in release of apoptogenic factors into cytosol, and then activates several caspase cascades, and finally leads to cell apoptosis. In addition, as a functional loop, ROS produced in mitochondria promotes the phosphorylation of p38MAPK and inactivation of Akt and ERK, which enhances the p53 activation and potentiates the apoptotic cascade.
Paper: Natural Borneol, a Monoterpenoid Compound, Potentiates Selenocystine-Induced Apoptosis in Human Hepatocellular Carcinoma Cells by Enhancement of Cellular Uptake and Activation of ROS-Mediated DNA Damage. Jianyu Su, et al. PLoS One. 2013;8(5):e63502. PMC3658975, F7
Pathway figure: Natural Borneol, a Monoterpenoid Compound, Potentiates Selenocystine-Induced Apoptosis in Human Hepatocellular Carcinoma Cells by Enhancement of Cellular Uptake and Activation of ROS-Mediated DNA Damage
